Candidate Homo sapiens genes, from OCR of the figure and alias matching: GRIN3A, TSTD1, GRIN2B, GRIN3B, GRIN1, IDO1, TPH1, GRIN2C, KMO, GRIN2A, GRIN2D

Caption: Tryptophan metabolism through the kynurenine pathway. Increased indoleamine 2,3-dioxygenase (IDO) activity occurring in activated monocytes, macrophages, and brain microglia in conditions of immune activation catabolizes tryptophan in kynurenine. Tryptophan is the biosynthetic precursor for the synthesis of serotonin. By reducing the availability of tryptophan for serotonin synthesis, IDO activation is able to impair serotonin neurotransmission. Kynurenine is metabolized in different neuroactive glutamatergic metabolites, including 3-hydroxykynurenine (3-HKyn) and quinolinic acid that are produced by activated microglia, and kynurenic acid produced by astrocytes. Elevated levels of quinolinic acid are neurotoxic by activating glutamatergic NMDA receptors and promoting oxidative stress. High concentrations of kynurenic acid can be neuroprotective by antagonizing NMDA receptors, but sustained microglia activation rather promotes increased neurotoxicity. KAT, kynurenine aminotransferase; KMO, kynurenine monooxygenase; 3-HAO, 3-hyrdoxyanthranilic acid oxygenase; TPH, tryptophan hydroxylase.
Paper: Role of neuroinflammation in the emotional and cognitive alterations displayed by animal models of obesity. Nathalie Castanon, et al. Front Neurosci. 2015;9:229. PMC4490252, F1
Pathway figure: Tryptophan metabolism through the kynurenine pathway
